Pathway: 1-deoxy-D-xylulose 5-phosphate biosynthesis
Organism: Halothermothrix orenii (strain H 168 / OCM 544 / DSM 9562)

Class: Metabolic intermediate biosynthesis

Sub-pathway: 1-deoxy-D-xylulose 5-phosphate from D-glyceraldehyde 3-phosphate and pyruvate
Step 1 of 1: 1-deoxy-D-xylulose-5-phosphate synthase, gene dxs (Hore_06530), UniProt B8D2I3, EC 2.2.1.7
  D-glyceraldehyde 3-phosphate + pyruvate + H(+) = 1-deoxy-D-xylulose 5-phosphate + CO2 [RHEA:12605]
  Cofactors: Mg(2+), thiamine diphosphate
  Function: Catalyzes the acyloin condensation reaction between C atoms 2 and 3 of pyruvate and glyceraldehyde 3-phosphate to yield 1-deoxy-D-xylulose-5-phosphate (DXP).
  Evidence for the pathway: by sequence model
